CEP85: pathway-derived functional interactions
Reactome functional interaction network. Organism: Homo sapiens.

CEP85 is acted on by [expression control] CTCF.